Ligand: Q6GTR6
Organism: Mus musculus

Receptors in cell-cell communication lists:
- Cd80 (T-lymphocyte activation antigen CD80): listed by OmniPath ligrecextra; PMID 17953528, 11279502, 21422170, 17145710, 20587542, 7545666, 21982860, 15610849, 11279501
- Cd86 (T-lymphocyte activation antigen CD86): listed by OmniPath ligrecextra; PMID 11279501, 17145710, 25241761, 12582153, 21982860, 12606712, 7694153, 12071705, 7513726, 35999394, 9856951, 11021528, 11162656